Relationship network among DON, key targets, top 15 KEGG pathways, and reproductive injury
The Reproductive Toxicity Valuation of Deoxynivalenol: An Integrated Study from Network Toxicology, Molecular Docking, Molecular Dynamics Simulation and Single-Cell RNA Sequencing. Liguo Dou, et al. Int J Mol Sci. 2026 Apr;27(7). PMC13073763, F6

Relationship network among DON, key targets, top 15 KEGG pathways, and reproductive injury. (A) testicular injury, (B) ovarian injury

Candidate Homo sapiens genes, from OCR of the figure and alias matching: PIK3R1, AKT1, PIK3CA, EGFR, SRC
